josd2 (ZFIN:ZDB-GENE-040426-850)
Organism: Danio rerio
Type: Gene Ontology causal activity model

Annotated activities:
- josd2 acts causally upstream of or within central nervous system morphogenesis [PMID 20040115]
- josd2 acts causally upstream of or within cranial skeletal system development [PMID 28450118]
Other statements:
- josd2 has no recorded location [GO_REF:0000015]